(E)-6-hydroxyferuloyl-CoA (cpd38178) in ModelSEED biochemistry

formula C31H40N7O20P3S, charge -4; SMILES COc1cc(/C=C/C(=O)SCCNC(=O)CCNC(=O)C(O)C(C)(C)COP(=O)([O-])OP(=O)([O-])OC[C@H]2O[C@@H](n3cnc4c(N)ncnc43)[C@H](O)[C@@H]2OP(=O)([O-])[O-])c(O)cc1O; InChIKey NWKKCROQKYNXQZ-GLMZNTAHSA-J

ChEBI 142390

Formed in:
- O2 + 2-Oxoglutarate + Feruloyl-CoA => CO2 + Succinate + (E)-6-hydroxyferuloyl-CoA (rxn54361)
Consumed in:
- (E)-6-hydroxyferuloyl-CoA => CoA + Scopoletin (rxn54362)